microRNA: hsa-miR-642a-5p
Species: Homo sapiens
Database: miRTarBase
Content: experimentally tested microRNA to target interactions; genes are those of the organism named

Repressed targets with strong evidence (1):
- DOHH (deoxyhypusine hydroxylase): Luciferase reporter assay, qRT-PCR, Western blot; PMID 22908221

Weak evidence from CLASH, PMID 23622248 (2):
- LGMN (legumain)
- MDN1 (midasin AAA ATPase 1)

Weak evidence from HITS-CLIP, PMID 19536157 (40):
ENTHD1 FADS1 GATAD2B DCLK3 PIGR PSG4 WDR37 DOK6 ZNF391 PHF7 CRY2 PPP6R1 RBX1 OLR1 LRATD1 NUP42 LHX5 GALNT10 ACADL PXDC1 ZDHHC22 CRISPLD2 PINX1 SETD1A PGM2L1
POU5F1 MRE11 ATP2B1 ASIC4 MTRNR2L1 COL5A3 WNT4 PLEKHG4B ARL11 DKK3 PLA2G2C PKDREJ ATP2B4 SKA2 GLUL

Weak evidence from HITS-CLIP, PMID 23313552 (5):
- GTF3C4 (general transcription factor IIIC subunit 4)
- KCNA7 (potassium voltage-gated channel subfamily A member 7)
- RUNX1 (RUNX family transcription factor 1)
- SLC39A1 (solute carrier family 39 member 1)
- TEF (TEF transcription factor, PAR bZIP family member)

Weak evidence from HITS-CLIP, PMID 23824327 (145):
CELF2, CDC42EP4, KLHL25, FER, JPH3, EXOC5, PHF19, PDCL, KCNK12, MRPS27, ZNF550, EMC10, FAAP24, VAT1, CALHM5, SREK1, TXLNB, METTL1, ANTXR2, ANTXR1, OCIAD2, SLC22A6, PFKM, STC1, ST8SIA3,
DPY19L1, FAM110A, PPP1R3G, NODAL, SLC25A17, GLIPR1L2, FRMPD4, DUSP4, TMX4, ZSCAN29, ATP9A, KLHL9, RUSC2, HEYL, CDH8, SLC35B1, GRID1, SCUBE3, LYRM2, KSR2, SMYD1, PLXNA3, PTCD3, ONECUT3, GNAZ,
RGS6, CLDN1, RGS5, SP9, MRS2, ST3GAL1, XPNPEP3, MACC1, VPS37A, GPR37L1, GTF2H5, IQSEC1, EMX2, CLIC5, TENM4, ABL2, FAM20B, FOXL1, RAB13, TECPR2, TRIM33, PYCARD, UBXN2A, MEX3A, MYO5A,
PKHD1L1, LARP1, EXTL3, IL2RA, TRIM35, CTSV, PTPN14, BCL11B, ZNF638, C1orf210, WT1, CHRM2, CEP70, HLCS, SLC30A3, ERCC1, PSMB2, PTGIS, PRXL2A, CMBL, GPC5, ZNF488, TSKU, TENT4B, SMAD2,
QPRT, XRRA1, QTMAN, DSN1, LENG9, SHISA9, SEMA3E, PITPNM3, SLC5A12, ETV3, TRIB1, FRMD6, TMEM170A, CCDC93, SAMHD1, STK40, POFUT1, PANK1, SPNS1, SIX3, EIF2B5, PRKAB1, ARRB1, ATP6AP1L, FCRL4,
ZDHHC5, CCDC171, MTG1, MCTP1, RAB8A, LINC00598, MYADM, MAPK14, PALM2AKAP2, MTA3, MYOCD, VANGL2, NEXMIF, RRM2, MAP3K9, STOML1, TMEM151B, IFT38, SPTLC2, PLCXD3

Weak evidence from HITS-CLIP, PMID 27418678 (1):
PRKAR2A

Weak evidence from PAR-CLIP, PMID 20371350 (2):
- FAM204A (family with sequence similarity 204 member A)
- KRAS (KRas proto-oncogene, GTPase)

Weak evidence from PAR-CLIP, PMID 21572407 (2):
- EGLN3 (egl-9 family hypoxia inducible factor 3)
- MED4 (mediator complex subunit 4)

Weak evidence from PAR-CLIP, PMID 22012620 (6):
ADAM33, DDI2, DNAJC10, FBXO47, GJB7, PEX5L

Weak evidence from PAR-CLIP, PMID 22100165 (2):
- MED21 (mediator complex subunit 21)
- PTPRG (protein tyrosine phosphatase receptor type G)

Weak evidence from PAR-CLIP, PMID 23446348 (2):
PAFAH1B2, ZNF431

Weak evidence from PAR-CLIP, PMID 23592263 (5):
- NEDD9 (neural precursor cell expressed, developmentally down-regulated 9)
- RHOB (ras homolog family member B)
- GPR75 (G protein-coupled receptor 75)
- ENDOD1 (endonuclease domain containing 1)
- DHCR24 (24-dehydrocholesterol reductase)

Weak evidence from PAR-CLIP, PMID 24398324 (1):
- EEF2 (eukaryotic translation elongation factor 2)

Weak evidence from PAR-CLIP, PMID 26701625 (3):
CBX6 FBRS WDR45B

Weak evidence from PAR-CLIP, PMID 27292025 (5):
SUSD1, AK3, MIMS2, LINC03040, ATP6V0E1
